A model of MMP-13-promoted angiogenesis
Matrix Metalloproteinase-13 (MMP-13) Directly and Indirectly Promotes Tumor Angiogenesis. Yasusei Kudo, et al. J Biol Chem. 2012 Nov 9;287(46):38716-38728. PMC3493915, F7

A model of MMP-13-promoted angiogenesis. MMP-13 is secreted from cancer cells. MMP-13 promotes angiogenesis through FAK and ERK signaling pathway. Moreover, MMP-13 enhances the secretion of VEGF-A from endothelial cells, fibroblasts or myofibroblasts. Secreted VEGF-A promotes angiogenesis.

Text mining of the figure suggests these Homo sapiens genes: MAPK1, MMP13, PTK2, MAPK3, VEGFA
